Curated chemical-gene interactions, Comparative Toxicogenomics Database
Organism: organism not stated

The compound affects the activity of protein:
- CBR1 (PMID 28274719)

The compound analog results in decreased activity of protein:
- CYP1A1 (PMID 25033111)

The compound results in decreased activity of protein:
- XDH (PMID 2632045)

Interactions in context:
- the compound binds to and results in decreased activity of AHR protein (PMID 20000589)

Compound: Flavones (MeSH D047309)
